Signed pathway graph from NCI-PID. Organism: Homo sapiens.

cGMP/CNG Channel activates or gives rise to (+) Ca2+; Na +; CNG Channel; GMP (4 units)
ATP activates or gives rise to (+) ADP; Metarhodopsin II
GCAP Family is released or formed from GCAP Family/Ca ++
Lecithin activates or gives rise to (+) 2-acylglycerophosphocholine; all-trans-retinylester
NCKX1 activates or gives rise to (+) Ca2+; Na + (4 Units)
GRK1 activates or gives rise to (+) Metarhodopsin II
GTP activates or gives rise to (+) cGMP
GC1/GCAP Family is a complex of GCAP Family, GUCY2D
GC1/GCAP Family activates or gives rise to (+) cGMP
GC2/GCAP Family is a complex of GCAP Family, GUCY2F
GC2/GCAP Family activates or gives rise to (+) cGMP
LRAT activates or gives rise to (+) all-trans-retinylester
RDH12 activates or gives rise to (+) all-trans-retinol
RDH5 activates or gives rise to (+) 11-cis-retinal
RPE65 activates or gives rise to (+) 11-cis-retinol
absorption of light activates or gives rise to (+) Metarhodopsin II
GNAT1/GTP is a complex of Metarhodopsin II/Transducin
PDE6A/B is a complex of GNAT1/GTP, PDE6
PDE6A/B activates or gives rise to (+) GMP (4 units)
PDE6G/GNAT1/GTP is a complex of GNAT1/GTP, PDE6
PDE6G/GNAT1/GTP activates or gives rise to (+) GMP (4 units)
GNAT1/GDP is a complex of RGS9-1/Gbeta5/R9AP, PDE6G/GNAT1/GTP, PDE6A/B
PDE6 is a complex of PDE6G/GNAT1/GTP, PDE6A/B
phosphate is released or formed from PDE6G/GNAT1/GTP, PDE6A/B
all-trans-retinol activates or gives rise to (+) 2-acylglycerophosphocholine; all-trans-retinylester
all-trans-retinylester activates or gives rise to (+) 11-cis-retinol
11-cis-retinol activates or gives rise to (+) 11-cis-retinal
Ca2+ is released or formed from GCAP Family/Ca ++
Ca2+ activates or gives rise to (+) K +
K + activates or gives rise to (+) K +; Ca2+
GNB1/GNGT1 is a complex of Metarhodopsin II/Transducin
Transducin is a complex of GNB1/GNGT1, GNAT1/GDP
Metarhodopsin II/Transducin is a complex of Metarhodopsin II, Transducin
Metarhodopsin II is a complex of Metarhodopsin II/Transducin
Metarhodopsin II activates or gives rise to (+) ADP; Metarhodopsin II
Metarhodopsin II/Arrestin is a complex of SAG, Metarhodopsin II
all-trans-retinal is released or formed from phospho-opsin phosphatase, Metarhodopsin II/Arrestin, Metarhodopsin II
all-trans-retinal activates or gives rise to (+) all-trans-retinol
RHO is released or formed from Metarhodopsin II/Arrestin, Metarhodopsin II
Rhodopsin is a complex of 11-cis-retinal, RHO
Rhodopsin activates or gives rise to (+) Metarhodopsin II
SAG is released or formed from Metarhodopsin II/Arrestin

Genes (15): GNAT1, GNB1, GNGT1, GRK1, GUCY2D, GUCY2F, LRAT, PDE6A, PDE6G, RDH12, RDH5, RHO, RPE65, SAG, SLC24A1

Pathway: Visual signal transduction: Rods